Circadian rhythm pathway regulated by CTV-B2, CTV-B6 and CaLas-B232
Transcriptome analysis of sweet orange trees infected with ‘Candidatus Liberibacter asiaticus’ and two strains of Citrus Tristeza Virus. Shimin Fu, et al. BMC Genomics. 2016;17:349. PMC4865098, F7

Circadian rhythm pathway regulated by CTV-B2, CTV-B6 and CaLas-B232. The green boxes represent genes that were differentially expressed in response to all of the three pathogens

Text mining of the figure suggests these Homo sapiens genes: ELF3, PRR9, PRR7, PRR3
